Organism: Pectobacterium carotovorum subsp. carotovorum (strain PC1)

Member: Phosphate acyltransferase, gene plsX (PC1_2506), UniProt C6DKT6, EC 2.3.1.274
  a fatty acyl-[ACP] + phosphate = an acyl phosphate + holo-[ACP] [RHEA:42292]
  Location: Cytoplasm
  Function: Catalyzes the reversible formation of acyl-phosphate (acyl-PO(4)) from acyl-[acyl-carrier-protein] (acyl-ACP). This enzyme utilizes acyl-ACP as fatty acyl donor, but not acyl-CoA.
  Evidence for the pathway: by sequence model
Member: Glycerol-3-phosphate acyltransferase, gene plsY (PC1_3411), UniProt C6DDM0, EC 2.3.1.275
  an acyl phosphate + sn-glycerol 3-phosphate = a 1-acyl-sn-glycero-3-phosphate + phosphate [RHEA:34075]
  Location: Cell inner membrane; Multi-pass membrane protein
  Evidence for the pathway: by sequence model

Pathway: phospholipid metabolism (lipid metabolism) in Pectobacterium carotovorum subsp. carotovorum (strain PC1).
